# PI3K-Akt signaling pathway
KEGG reference pathway map04151
Class: Environmental Information Processing > Signal transduction

The phosphatidylinositol 3' -kinase(PI3K)-Akt signaling pathway is activated by many types of cellular stimuli or toxic insults and regulates fundamental cellular functions such as transcription, translation, proliferation, growth, and survival. The binding of growth factors to their receptor tyrosine kinase (RTK) or G protein-coupled receptors (GPCR) stimulates class Ia and Ib PI3K isoforms, respectively. PI3K catalyzes the production of phosphatidylinositol-3,4,5-triphosphate (PIP3) at the cell membrane. PIP3 in turn serves as a second messenger that helps to activate Akt. Once active, Akt can control key cellular processes by phosphorylating substrates involved in apoptosis, protein synthesis, metabolism, and cell cycle.

## Interactions and regulation
STK11 activates PRKAA.
PRKAA activates the complex of TSC2 + TSC1.
The complex of TSC2 + TSC1 inhibits RHEB.
RHEB activates the complex of RAPTOR + MTOR + MLST8.
The complex of RAPTOR + MTOR + MLST8 inhibits EIF4EBP1 by phosphorylation.
EIF4EBP1 inhibits EIF4E.
AMP activates PRKAA.
DDIT4 indirectly activates the complex of TSC2 + TSC1.
MTOR activates RPS6KB by phosphorylation.
RPS6KB activates EIF4B and RP-S6e by phosphorylation.
EGF group (EGF, TGFA, EREG, AREG, FGF1, FGF2, FGF, FGF19, FGF21, FGF23, NGFA, NGFB, BDNF, NTF3, NTF4, INS, IGF1, IGF2, PDGFA, PDGFB, PDGFC_D, CSF1, KITLG, FLT3LG, VEGFA, VEGFB, PGF, VEGFC_D, HGF, ANGPT1, ANGPT2, ANGPT4, EFNA, GDNF, NRTN, ARTN, PSPN) activates EGFR group (EGFR, ERBB2, ERBB3, ERBB4, FGFR1, FGFR2, FGFR3, FGFR4, NGFR, NTRK1, NTRK2, INSR, IGF1R, PDGFRA, PDGFRB, CSF1R, KIT, FLT3, FLT1, FLT4, KDR, MET, TEK, EPHA2, RET).
EGFR group activates GRB2 and IRS1.
GRB2 activates SOS.
SOS activates HRAS/KRAS/NRAS.
HRAS/KRAS/NRAS activates RAF1 and PIK3CA_B_D/PIK3R1_2_3.
RAF1 activates MAP2K1/MAP2K2 by phosphorylation.
MAP2K1/MAP2K2 activates ERK by phosphorylation.
PIK3CA_B_D/PIK3R1_2_3 activates Phosphatidylinositol-3,4,5-trisphosphate.
Phosphatidylinositol-3,4,5-trisphosphate activates PDPK1 and AKT.
PDPK1 activates RPS6KB, PRKCA, PKN1/PKN2/PKN3, SGK1/SGK2/SGK3 and AKT by phosphorylation.
AKT activates NOS3, CREB1 group (CREB1, ATF2, ATF4, CREB3, CREB5, ATF6B), IKBKG/IKBKA/IKBKB and MDM2 by phosphorylation.
AKT inhibits RAF1, GSK3B, CDKN1A, CDKN1B, FOXO3, BAD, CASP9, the complex of TSC2 + TSC1 and NR4A1 by phosphorylation.
AKT is linked to BRCA1 (relation type not given).
GSK3B inhibits GYS, MYC and CCND1 by phosphorylation.
CDKN1B inhibits the complex of CDK2/CDK4/CDK6 + CCND1 group (CCND1, CCND2, CCND3, CCNE).
CDKN1A inhibits the complex of CDK2/CDK4/CDK6 + CCND1 group.
BAD inhibits BCL2L1 and BCL2.
FOXO3 induces expression of CDKN1B, RBL2, pckA, G6PC, TNFSF6 and BCL2L11.
NR4A1 inhibits RXRA and BCL2.
IKBKG/IKBKA/IKBKB indirectly activates NFKB1/RELA.
NFKB1/RELA induces expression of BCL2L1 and MYB.
CREB1 group induces expression of BCL2 and MCL1.
MDM2 inhibits TP53.
IRS1 activates PIK3CA_B_D/PIK3R1_2_3.
TLR2/TLR4 activates RAC1.
RAC1 activates PIK3CA_B_D/PIK3R1_2_3.
PPP2C group (PPP2C, PPP2R1, PPP2R2, PPP2R3, PPP2R5) inhibits AKT by dephosphorylation.
GH group (GH, PRL, OSM, IL2, IL3, IL6, IL4, IL7, IFNA, IFNB, EPO, CSF3) activates the complex of GHR group (GHR, PRLR, OSMR, IL2RA, IL2RB, IL2RG, IL3RA, IL6R, IL4R, IL7R, IFNAR1, IFNAR2, EPOR, CSF3R) + JAK1/JAK2/JAK3.
IGH binds SYK.
SYK activates CD19 by phosphorylation.
The complex of CD19 + PIK3AP1 activates PIK3CA_B_D/PIK3R1_2_3.
JAK1/JAK2/JAK3 activates PIK3CA_B_D/PIK3R1_2_3.
THEM4 inhibits AKT.
VWF group (VWF, THBS1, THBS2S, LAMC1, LAMB1, LAMA1_2, FN1, COL1A, COL2A, COL4A, COL6A, COL9A, LAMA3_5, LAMA4, LAMB2, LAMB3, LAMB4, LAMC2, LAMC3, CHAD, RELN, SPP1, VTN, TN, IBSP) activates the complex of ITGA2B group (ITGA2B, ITGA1, ITGA2, ITGA3, ITGA4, ITGA5, ITGA6, ITGAV, ITGA7, ITGA8, ITGA9, ITGA10, ITGA11) + ITGB1 group (ITGB1, ITGB3, ITGB4, ITGB5, ITGB6, ITGB7, ITGB8) + PTK2.
PTK2 activates PIK3CA_B_D/PIK3R1_2_3.
AIP3/AIP1 activates PTEN.
PTEN inhibits Phosphatidylinositol-3,4,5-trisphosphate by dephosphorylation.
The complex of HSP90A/HSP90B + CDC37 activates AKT.
CRTC2 activates AKT by phosphorylation.
PHLPP inhibits AKT by dephosphorylation.
TCL1A/TCL1B/MTCP1 activates AKT.
YWHAB_Q_Z/YWHAE/YWHAG_H inhibits FOXO3 and BAD.
The complex of GNB1 group (GNB1, GNB2, GNB3, GNB4, GNB5, GNG2, GNG3, GNG4, GNG5, GNG7, GNG8, GNG10, GNG11, GNG12, GNG13, GNGT1, GNGT2) + F2R group (F2R, CHRM1, CHRM2, LPAR1, LPAR2, LPAR3, LPAR4, LPAR5, LPAR6) activates PIK3CG/PIK3R5_6.
PIK3CG/PIK3R5_6 activates Phosphatidylinositol-3,4,5-trisphosphate.

## Orthologs on the map
glycogen synthase (GYS, K00693) [EC 2.4.1.11]: human GYS1, GYS2; budding yeast GSY1, GSY2
phosphatidylinositol-4,5-bisphosphate 3-kinase catalytic subunit alpha/beta/delta (PIK3CA_B_D, K00922) [EC 2.7.1.153]: human PIK3CA, PIK3CB, PIK3CD, PIK3CG
glucose-6-phosphatase (G6PC, K01084) [EC 3.1.3.9]: human G6PC1, G6PC2, G6PC3
phosphatidylinositol-3,4,5-trisphosphate 3-phosphatase and dual-specificity protein phosphatase PTEN (PTEN, K01110) [EC 3.1.3.16, 3.1.3.48, 3.1.3.67]: human PTEN; budding yeast TEP1
phosphoenolpyruvate carboxykinase (GTP) (pckA, PCK, K01596) [EC 4.1.1.32]: human PCK1, PCK2
cyclin-dependent kinase 4 (CDK4, K02089) [EC 2.7.11.22]: human CDK4
cyclin-dependent kinase 6 (CDK6, K02091) [EC 2.7.11.22]: human CDK6
Bcl-2-antagonist of cell death (BAD, K02158): human BAD
apoptosis regulator Bcl-2 (BCL2, K02161): human BCL2
cyclin-dependent kinase 2 (CDK2, K02206) [EC 2.7.11.22]: human CDK2
myeloid leukemia cell differntiation protein MCL-1 (MCL1, K02539): human MCL1
nuclear factor NF-kappa-B p105 subunit (NFKB1, K02580): human NFKB1
nerve growth factor, beta (NGFB, K02582): human NGF
tumor necrosis factor receptor superfamily member 16 (NGFR, TNFRSF16, K02583): human NGFR
phosphoinositide-3-kinase regulatory subunit alpha/beta/delta (PIK3R1_2_3, K02649): human P3R3URF-PIK3R3, PIK3R5, PIK3R1, PIK3R2, PIK3R3
classical protein kinase C alpha type (PRKCA, K02677) [EC 2.7.11.13]: human PRKCA, PRKCB, PRKCG; budding yeast PKC1
GTPase HRas (HRAS, K02833): human HRAS
small subunit ribosomal protein S6e (RP-S6e, RPS6, K02991): human RPS6; budding yeast RPS6B, RPS6A
glycogen synthase kinase 3 beta (GSK3B, K03083) [EC 2.7.11.26]: human GSK3B
son of sevenless (SOS, K03099): human SOS1, SOS2; budding yeast CDC25
neurotrophic tyrosine kinase receptor type 1 (NTRK1, TRKA, K03176) [EC 2.7.10.1]: human NTRK1
translation initiation factor 4B (EIF4B, K03258): human EIF4B; budding yeast TIF3
translation initiation factor 4E (EIF4E, K03259): human EIF4E, EIF4E1B, EIF4E2; budding yeast CDC33
serine/threonine-protein phosphatase 2A regulatory subunit A (PPP2R1, K03456): human PPP2R1A, PPP2R1B; budding yeast TPD3
von Willebrand factor (VWF, K03900): human VWF
coagulation factor II (thrombin) receptor (F2R, PAR1, K03914): human F2R
molecular chaperone HtpG (HSP90A, htpG, K04079): human HSP90AA1, HSP90AB1; budding yeast HSC82, HSP82; E. coli htpG
muscarinic acetylcholine receptor M1 (CHRM1, K04129): human CHRM1
muscarinic acetylcholine receptor M2 (CHRM2, K04130): human CHRM2
lysophosphatidic acid receptor 6 (LPAR6, P2RY5, K04273): human LPAR6
lysophosphatidic acid receptor 4 (LPAR4, GPR23, K04275): human LPAR4
lysophosphatidic acid receptor 1 (LPAR1, EDG2, K04289): human LPAR1
lysophosphatidic acid receptor 2 (LPAR2, EDG4, K04291): human LPAR2
lysophosphatidic acid receptor 3 (LPAR3, EDG7, K04294): human LPAR3
guanine nucleotide-binding protein G(I)/G(S)/G(O) subunit gamma-12 (GNG12, K04347): human GNG12, 648044
serine/threonine-protein phosphatase 2A regulatory subunit B (PPP2R2, K04354): human PPP2R2A, PPP2R2B, PPP2R2C, PPP2R2D; budding yeast CDC55
brain-derived neurotrophic factor (BDNF, K04355): human BDNF
neurotrophin 3 (NTF3, K04356): human NTF3
epidermal growth factor (EGF, K04357): human EGF
fibroblast growth factor (FGF, K04358): human FGF1, FGF2, FGF3, FGF4, FGF5, FGF6, FGF7, FGF8, FGF9, FGF10, FGF11, FGF12, FGF13, FGF14, FGF20, FGF21, FGF22, FGF23, FGF18, FGF17, FGF16, FGF19
platelet-derived growth factor subunit A (PDGFA, K04359): human PDGFA, PDGFB
neurotrophic tyrosine kinase receptor type 2 (NTRK2, TRKB, K04360) [EC 2.7.10.1]: human NTRK2
epidermal growth factor receptor (EGFR, ERBB1, K04361) [EC 2.7.10.1]: human EGFR
fibroblast growth factor receptor 1 (FGFR1, CD331, K04362) [EC 2.7.10.1]: human FGFR1
platelet-derived growth factor receptor alpha (PDGFRA, CD140A, K04363) [EC 2.7.10.1]: human PDGFRA
growth factor receptor-bound protein 2 (GRB2, K04364): human GRB2
RAF proto-oncogene serine/threonine-protein kinase (RAF1, K04366) [EC 2.7.11.1]: human RAF1
mitogen-activated protein kinase kinase 1 (MAP2K1, MEK1, K04368) [EC 2.7.12.2]: human MAP2K1
mitogen-activated protein kinase kinase 2 (MAP2K2, MEK2, K04369) [EC 2.7.12.2]: human MAP2K2
mitogen-activated protein kinase 1/3 (ERK, MAPK1_3, K04371) [EC 2.7.11.24]: human MAPK1, MAPK3; budding yeast FUS3, KSS1
cyclic AMP-dependent transcription factor ATF-4 (ATF4, CREB2, K04374): human ATF4
Myc proto-oncogene protein (MYC, K04377): human MYC
serine/threonine-protein phosphatase 2A catalytic subunit (PPP2C, K04382) [EC 3.1.3.16]: human PPP2CA, PPP2CB; budding yeast PPH21, PPH22
tumor necrosis factor ligand superfamily member 6 (TNFSF6, FASL, K04389): human FASLG
Ras-related C3 botulinum toxin substrate 1 (RAC1, K04392): human RAC1
caspase 9 (CASP9, K04399) [EC 3.4.22.62]: human CASP9
Janus kinase 2 (JAK2, K04447) [EC 2.7.10.2]: human JAK2
cyclic AMP-dependent transcription factor ATF-2 (ATF2, CREBP1, K04450): human ATF2
tumor protein p53 (TP53, P53, K04451): human TP53
RAC serine/threonine-protein kinase (AKT, K04456) [EC 2.7.11.1]: human AKT3, AKT1, AKT2
nuclear receptor subfamily 4 group A member 1 (NR4A1, HMR, K04465): human NR4A1
inhibitor of nuclear factor kappa-B kinase subunit alpha (IKBKA, IKKA, K04467) [EC 2.7.11.10]: human CHUK
G1/S-specific cyclin-D1 (CCND1, K04503): human CCND1
insulin (INS, K04526): human INS
insulin receptor (INSR, CD220, K04527) [EC 2.7.10.1]: human INSR
guanine nucleotide-binding protein G(I)/G(S)/G(T) subunit beta-1 (GNB1, K04536): human GNB1; budding yeast STE4
guanine nucleotide-binding protein G(I)/G(S)/G(T) subunit beta-2 (GNB2, K04537): human GNB2
guanine nucleotide-binding protein subunit beta-4 (GNB4, K04538): human GNB4
guanine nucleotide-binding protein subunit beta-5 (GNB5, K04539): human GNB5
guanine nucleotide-binding protein G(I)/G(S)/G(O) subunit gamma-3 (GNG3, K04540): human GNG3
guanine nucleotide-binding protein G(I)/G(S)/G(O) subunit gamma-4 (GNG4, K04541): human GNG4
guanine nucleotide-binding protein G(I)/G(S)/G(O) subunit gamma-5 (GNG5, K04542): human GNG5
guanine nucleotide-binding protein G(I)/G(S)/G(O) subunit gamma-7 (GNG7, K04543): human GNG7
guanine nucleotide-binding protein G(I)/G(S)/G(O) subunit gamma-8 (GNG8, K04544): human GNG8
guanine nucleotide-binding protein G(I)/G(S)/G(O) subunit gamma-10 (GNG10, K04545): human GNG10
guanine nucleotide-binding protein G(I)/G(S)/G(O) subunit gamma-11 (GNG11, K04546): human GNG11
guanine nucleotide-binding protein G(I)/G(S)/G(O) subunit gamma-13 (GNG13, K04547): human GNG13
guanine nucleotide-binding protein G(T) subunit gamma-T1 (GNGT1, K04548): human GNGT1
guanine nucleotide-binding protein G(I)/G(S)/G(O) subunit gamma-T2 (GNGT2, K04549): human GNGT2
Bcl-2-like 1 (apoptosis regulator Bcl-X) (BCL2L1, bcl-xL, K04570): human BCL2L1
thrombospondin 2/3/4/5 (THBS2S, K04659): human COMP, THBS2, THBS3, THBS4
ribosomal protein S6 kinase beta (RPS6KB, K04688) [EC 2.7.11.1]: human RPS6KB1, RPS6KB2
transcription factor p65 (RELA, K04735): human RELA
interleukin 3 (IL3, K04736): human IL3
interleukin 3 receptor alpha (IL3RA, CD123, K04737): human IL3RA
interleukin 6 receptor (IL6R, CD126, K05055): human IL6R
oncostatin M receptor (OSMR, K05057): human OSMR
granulocyte colony-stimulating factor receptor (CSF3R, CD114, K05061): human CSF3R
interleukin 2 receptor alpha (IL2RA, CD25, K05068): human IL2RA
interleukin 2 receptor beta (IL2RB, CD122, K05069): human IL2RB
interleukin 2 receptor gamma (IL2RG, CD132, K05070): human IL2RG
interleukin 4 receptor (IL4R, CD124, K05071): human IL4R
interleukin 7 receptor (IL7R, CD127, K05072): human IL7R
erythropoietin receptor (EPOR, K05079): human EPOR
growth hormone receptor (GHR, K05080): human GHR
prolactin receptor (PRLR, K05081): human PRLR
receptor tyrosine-protein kinase erbB-2 (ERBB2, HER2, K05083) [EC 2.7.10.1]: human ERBB2
receptor tyrosine-protein kinase erbB-3 (ERBB3, HER3, K05084) [EC 2.7.10.1]: human ERBB3
receptor tyrosine-protein kinase erbB-4 (ERBB4, HER4, K05085) [EC 2.7.10.1]: human ERBB4
insulin-like growth factor 1 receptor (IGF1R, CD221, K05087) [EC 2.7.10.1]: human IGF1R
platelet-derived growth factor receptor beta (PDGFRB, CD140B, K05089) [EC 2.7.10.1]: human PDGFRB
macrophage colony-stimulating factor 1 receptor (CSF1R, FMS, K05090) [EC 2.7.10.1]: human CSF1R
proto-oncogene tyrosine-protein kinase Kit (KIT, SCFR, K05091) [EC 2.7.10.1]: human KIT
fms-related tyrosine kinase 3 (FLT3, FLK2, K05092) [EC 2.7.10.1]: human FLT3
fibroblast growth factor receptor 2 (FGFR2, CD332, K05093) [EC 2.7.10.1]: human FGFR2
fibroblast growth factor receptor 3 (FGFR3, CD333, K05094) [EC 2.7.10.1]: human FGFR3
fibroblast growth factor receptor 4 (FGFR4, CD334, K05095) [EC 2.7.10.1]: human FGFR4
FMS-like tyrosine kinase 1 (FLT1, VEGFR1, K05096) [EC 2.7.10.1]: human FLT1
FMS-like tyrosine kinase 4 (FLT4, VEGFR3, K05097) [EC 2.7.10.1]: human FLT4
kinase insert domain protein receptor (KDR, VEGFR2, K05098) [EC 2.7.10.1]: human KDR
proto-oncogene tyrosine-protein kinase Met (MET, HGFR, K05099) [EC 2.7.10.1]: human MET
Eph receptor A2 (EPHA2, ECK, K05103) [EC 2.7.10.1]: human EPHA2
endothelial-specific receptor tyrosine kinase (TEK, TIE2, K05121) [EC 2.7.10.1]: human TEK
proto-oncogene tyrosine-protein kinase Ret (RET, K05126) [EC 2.7.10.1]: human RET
interferon receptor 1 (IFNAR1, K05130): human IFNAR1
interferon receptor 2 (IFNAR2, K05131): human IFNAR2
interleukin 6 (IL6, K05405): human IL6
interferon alpha (IFNA, K05414): human IFNA1, IFNA2, IFNA4, IFNA5, IFNA6, IFNA7, IFNA8, IFNA10, IFNA13, IFNA14, IFNA16, IFNA17, IFNA21
interferon beta (IFNB, K05415): human IFNB1
oncostatin M (OSM, K05418): human OSM
granulocyte colony-stimulating factor (CSF3, GCSF, K05423): human CSF3
interleukin 2 (IL2, K05429): human IL2
interleukin 4 (IL4, K05430): human IL4
interleukin 7 (IL7, K05431): human IL7
erythropoietin (EPO, K05437): human EPO
growth hormone (GH, K05438): human CSH1, CSH2, CSHL1, GH1, GH2
prolactin (PRL, K05439): human PRL
vascular endothelial growth factor A (VEGFA, K05448): human VEGFA
vascular endothelial growth factor C/D (VEGFC_D, K05449): human VEGFD, VEGFC
platelet derived growth factor C/D (PDGFC_D, K05450): human PDGFC, PDGFD
nerve growth factor, alpha (NGFA, K05451)
glial cell derived neurotrophic factor (GDNF, K05452): human GDNF
macrophage colony-stimulating factor 1 (CSF1, MCSF, K05453): human CSF1
fms-related tyrosine kinase 3 ligand (FLT3LG, K05454): human FLT3LG
insulin-like growth factor 1 (IGF1, K05459): human IGF1
hepatocyte growth factor (HGF, K05460): human HGF
KIT ligand (KITLG, K05461): human KITLG
ephrin-A (EFNA, K05462): human EFNA4-EFNA3, EFNA1, EFNA2, EFNA3, EFNA4, EFNA5
angiopoietin 1 (ANGPT1, K05465): human ANGPT1
angiopoietin 2 (ANGPT2, K05466): human ANGPT2
angiopoietin 4 (ANGPT4, K05467): human ANGPT4
atrophin-1 interacting protein 1 (AIP1, K05629): human MAGI2
atrophin-1 interacting protein 3 (BAI1-associated protein 1) (AIP3, WWP3, K05631): human MAGI1
laminin, gamma 1 (LAMC1, K05635): human LAMC1
laminin, beta 1 (LAMB1, K05636): human LAMB1
laminin, alpha 1/2 (LAMA1_2, K05637): human LAMA1, LAMA2
fibronectin 1 (FN1, K05717): human FN1
integrin beta 1 (ITGB1, CD29, K05719): human ITGB1
focal adhesion kinase 1 (PTK2, FAK, K05725) [EC 2.7.10.2]: human PTK2
spleen tyrosine kinase (SYK, K05855) [EC 2.7.10.2]: human SYK
cyclic AMP-responsive element-binding protein 1 (CREB1, K05870): human CREB1
serine/threonine-protein kinase N1 (PKN1, K06071) [EC 2.7.11.13]: human PKN3, PKN1, PKN2
collagen type I alpha (COL1A, K06236): human COL1A1, COL1A2, COL2A1, COL3A1, COL5A1, COL5A2, COL11A1, COL11A2, COL24A1, COL5A3, COL27A1
collagen type IV alpha (COL4A, K06237): human COL4A1, COL4A2, COL4A3, COL4A4, COL4A5, COL4A6
collagen type VI alpha (COL6A, K06238): human COL6A1, COL6A2, COL6A3, COL6A6, COL6A5
laminin, alpha 3/5 (LAMA3_5, K06240): human LAMA3, LAMA5
laminin, alpha 4 (LAMA4, K06241): human LAMA4
laminin, beta 2 (LAMB2, K06243): human LAMB2
laminin, beta 3 (LAMB3, K06244): human LAMB3
laminin, beta 4 (LAMB4, K06245): human LAMB4
laminin, gamma 2 (LAMC2, K06246): human LAMC2
laminin, gamma 3 (LAMC3, K06247): human LAMC3
chondroadherin (CHAD, K06248): human CHAD
reelin (RELN, K06249) [EC 3.4.21.-]: human RELN
secreted phosphoprotein 1 (SPP1, BNSP, K06250): human SPP1
vitronectin (VTN, K06251): human VTN
tenascin (TN, K06252): human TNC, TNN, TNR, TNXB
integrin binding sialoprotein (IBSP, K06253): human IBSP
3-phosphoinositide dependent protein kinase-1 (PDPK1, K06276) [EC 2.7.11.1]: human PDPK1; budding yeast PKH3, PKH1, PKH2
B-lymphocyte antigen CD19 (CD19, K06465): human CD19
integrin alpha 2B (ITGA2B, CD41, K06476): human ITGA2B
integrin alpha 1 (ITGA1, CD49a, K06480): human ITGA1
integrin alpha 2 (ITGA2, CD49b, K06481): human ITGA2
integrin alpha 3 (ITGA3, CD49c, K06482): human ITGA3
integrin alpha 4 (ITGA4, CD49d, K06483): human ITGA4
integrin alpha 5 (ITGA5, CD49e, K06484): human ITGA5
integrin alpha 6 (ITGA6, CD49f, K06485): human ITGA6
integrin alpha V (ITGAV, CD51, K06487): human ITGAV
integrin beta 3 (ITGB3, CD61, K06493): human ITGB3
integrin beta 4 (ITGB4, CD104, K06525): human ITGB4
integrin alpha 7 (ITGA7, K06583): human ITGA7
integrin alpha 8 (ITGA8, K06584): human ITGA8
integrin alpha 9 (ITGA9, K06585): human ITGA9
integrin alpha 10 (ITGA10, K06586): human 101060422, ITGA10
integrin alpha 11 (ITGA11, K06587): human ITGA11
integrin beta 5 (ITGB5, K06588): human ITGB5
integrin beta 6 (ITGB6, K06589): human ITGB6
integrin beta 7 (ITGB7, K06590): human ITGB7
integrin beta 8 (ITGB8, K06591): human ITGB8
cyclin-dependent kinase inhibitor 1B (CDKN1B, P27, K06624): human CDKN1B
cyclin-dependent kinase inhibitor 1A (CDKN1A, P21, K06625): human CDKN1A
G1/S-specific cyclin-E1 (CCNE, K06626): human CCNE1, CCNE2
14-3-3 protein epsilon (YWHAE, K06630): human YWHAE; budding yeast BMH2, BMH1
E3 ubiquitin-protein ligase Mdm2 (MDM2, K06643) [EC 2.3.2.27]: human MDM2
immunoglobulin heavy chain (IGH, K06856): human IGH
5'-AMP-activated protein kinase, catalytic alpha subunit (PRKAA, AMPK, K07198) [EC 2.7.11.31]: human PRKAA1, PRKAA2
serine/threonine-protein kinase mTOR (MTOR, FRAP, K07203) [EC 2.7.11.1]: human MTOR; budding yeast TOR1, TOR2
regulatory associated protein of mTOR (RAPTOR, K07204): human RPTOR; budding yeast KOG1
eukaryotic translation initiation factor 4E binding protein 1 (EIF4EBP1, K07205): human EIF4EBP1
tuberous sclerosis 1 (TSC1, K07206): human TSC1
tuberous sclerosis 2 (TSC2, K07207): human TSC2
Ras homolog enriched in brain (RHEB, K07208): human RHEB; budding yeast RHB1
inhibitor of nuclear factor kappa-B kinase subunit beta (IKBKB, IKKB, K07209) [EC 2.7.11.10]: human IKBKB
inhibitor of nuclear factor kappa-B kinase subunit gamma (IKBKG, IKKG, K07210): human IKBKG
serine/threonine-protein kinase 11 (STK11, LKB1, K07298) [EC 2.7.11.1]: human STK11
guanine nucleotide-binding protein G(I)/G(S)/G(T) subunit beta-3 (GNB3, K07825): human GNB3
guanine nucleotide-binding protein G(I)/G(S)/G(O) subunit gamma-2 (GNG2, K07826): human GNG2
GTPase KRas (KRAS, KRAS2, K07827): human KRAS; budding yeast RAS2, RAS1
GTPase NRas (NRAS, K07828): human NRAS
collagen type IX alpha (COL9A, K08131): human COL9A1, COL9A2, COL9A3
target of rapamycin complex subunit LST8 (MLST8, GBL, K08266): human MLST8; budding yeast LST8
DNA-damage-inducible transcript 4 (DDIT4, REDD1, K08270): human DDIT4
lysophosphatidic acid receptor 5 (LPAR5, GPR92, K08390): human LPAR5
retinoid X receptor alpha (RXRA, NR2B1, K08524): human RXRA
transforming growth factor, alpha (TGFA, K08774): human TGFA
cyclic AMP-responsive element-binding protein 5 (CREB5, CREBPA, K09047): human CREB5
cyclic AMP-responsive element-binding protein 3 (CREB3, K09048): human CREB3, CREB3L4, CREB3L2, CREB3L3, CREB3L1
cyclic AMP-dependent transcription factor ATF-6 beta (ATF6B, CREBL1, K09049): human ATF6B
forkhead box protein O3 (FOXO3, K09408): human FOXO3
transcriptional activator Myb (MYB, C-MYB, K09420): human MYB
heat shock protein 90kDa beta (HSP90B, TRA1, K09487): human HSP90B1
cell division cycle protein 37 (CDC37, K09554): human CDC37; budding yeast CDC37
amphiregulin (AREG, K09782): human AREG, AREGB
epiregulin (EREG, K09784): human EREG
G1/S-specific cyclin-D2 (CCND2, K10151): human CCND2
G1/S-specific cyclin-D3 (CCND3, K10152): human CCND3
toll-like receptor 2 (TLR2, CD282, K10159): human TLR2
toll-like receptor 4 (TLR4, CD284, K10160): human TLR4
T-cell leukemia/lymphoma 1A (TCL1A, K10167): human TCL1A
breast cancer type 1 susceptibility protein (BRCA1, K10605) [EC 2.3.2.27]: human BRCA1
Janus kinase 1 (JAK1, K11217) [EC 2.7.10.2]: human JAK1
Janus kinase 3 (JAK3, K11218) [EC 2.7.10.2]: human JAK3
serine/threonine-protein phosphatase 2A regulatory subunit B'' (PPP2R3, K11583): human PPP2R3B, PPP2R3C, PPP2R3A
serine/threonine-protein phosphatase 2A regulatory subunit B' (PPP2R5, K11584): human PPP2R5A, PPP2R5B, PPP2R5C, PPP2R5D, PPP2R5E; budding yeast RTS1
phosphoinositide 3-kinase adapter protein 1 (PIK3AP1, BCAP, K12230): human PIK3AP1
neurotrophin 4 (NTF4, K12457): human NTF4
nitric-oxide synthase, endothelial (NOS3, K13242) [EC 1.14.13.39]: human NOS3
serum/glucocorticoid-regulated kinase 1 (SGK1, K13302) [EC 2.7.11.1]: human SGK1
serum/glucocorticoid-regulated kinase 2 (SGK2, K13303) [EC 2.7.11.1]: human SGK2; budding yeast YPK1, YPK2
serum/glucocorticoid-regulated kinase 3 (SGK3, K13304) [EC 2.7.11.1]: human C8orf44-SGK3, SGK3
insulin-like growth factor 2 (IGF2, K13769): human IGF2
insulin receptor substrate 1 (IRS1, K16172): human IRS1
14-3-3 protein beta/theta/zeta (YWHAB_Q_Z, K16197): human YWHAQ, YWHAB, YWHAZ
14-3-3 protein gamma/eta (YWHAG_H, K16198): human YWHAG, YWHAH
retinoblastoma-like protein 2 (RBL2, K16332): human RBL2
CREB-regulated transcription coactivator 2 (CRTC2, TORC2, K16333): human CRTC2
acyl-coenzyme A thioesterase THEM4 (THEM4, CTMP, K16339) [EC 3.1.2.2]: human THEM4
PH domain and leucine-rich repeat-containing protein phosphatase (PHLPP, K16340) [EC 3.1.3.16]: human PHLPP2, PHLPP1
Bcl-2-like protein 11 (BCL2L11, BIM, K16341): human BCL2L11
T-cell leukemia/lymphoma 1B (TCL1B, K16836): human TCL1B
mature T-cell proliferation-1 type B1 (MTCP1, K16837): human MTCP1
thrombospondin 1 (THBS1, K16857): human THBS1
vascular endothelial growth factor B (VEGFB, K16858): human VEGFB
placenta growth factor (PGF, K16859): human PGF
platelet-derived growth factor subunit B (PDGFB, K17386): human PDGFB
fibroblast growth factor 1 (FGF1, K18496): human FGF1
fibroblast growth factor 2 (FGF2, K18497): human FGF2
collagen type II alpha (COL2A, K19719): human COL2A1
phosphatidylinositol-4,5-bisphosphate 3-kinase catalytic subunit gamma (PIK3CG, K21289) [EC 2.7.1.153]: human PIK3CG
phosphoinositide-3-kinase regulatory subunit 5/6 (PIK3R5_6, K21290): human PIK3R6, PIK3R5
fibroblast growth factor 23 (FGF23, K22428): human FGF23
fibroblast growth factor 21 (FGF21, K22429): human FGF21
fibroblast growth factor 19 (FGF19, K22603): human FGF19
serine/threonine-protein kinase N2 (PKN2, K23691) [EC 2.7.11.13]: human PKN2
serine/threonine-protein kinase N3 (PKN3, K23692) [EC 2.7.11.13]: human PKN3
neurturin (NRTN, K25414): human NRTN
artemin (ARTN, K25415): human ARTN
persephin (PSPN, K25416): human PSPN

## Compounds
AMP (C00020)
Nitric oxide (C00533)
1-Phosphatidyl-D-myo-inositol 4,5-bisphosphate (C04637)
Phosphatidylinositol-3,4,5-trisphosphate (C05981)

## Network elements (human)
EGF-EGFR-RAS-PI3K signaling pathway (N00030)
EGF-EGFR-PI3K signaling pathway (N00033)
FGF-FGFR-PI3K signaling pathway (N00037)
PDGF-PDGFR-PI3K signaling pathway (N00039)
HGF-MET-PI3K signaling pathway (N00043)
KITLG-KIT-PI3K signaling pathway (N00045)
IGF-IGFR-PI3K-NFKB signaling pathway (N00182)
FLT3LG-FLT3-RAS-PI3K signaling pathway (N00218)
PTEN-PIP3-AKT signaling pathway (N00220)
TGFA-EGFR-PI3K signaling pathway (N00231)
IGF2-IGF1R-PI3K signaling pathway (N00234)
EREG-EGFR-PI3K signaling pathway (N00282)
AREG-EGFR-PI3K signaling pathway (N00284)
MAGI-PTEN signaling pathway (N00342)
PP2A-AKT signaling pathway (N00355)
EGF-EGFR-PI3K-NFKB signaling pathway (N00390)
IGF-IGF1R-PI3K signaling pathway (N00582)
GF-RTK-PI3K signaling pathway (N01656)
GPCR-PI3K signaling pathway (N01657)
GF-RTK-RAS-PI3K signaling pathway (N01658)
BCR-BCAP/CD19-PI3K signaling pathway (N01695)

## Related pathways
Glycolysis / Gluconeogenesis (map00010)
MAPK signaling pathway (map04010)
ErbB signaling pathway (map04012)
Chemokine signaling pathway (map04062)
NF-kappa B signaling pathway (map04064)
FoxO signaling pathway (map04068)
Cell cycle (map04110)
p53 signaling pathway (map04115)
mTOR signaling pathway (map04150)
Apoptosis (map04210)
VEGF signaling pathway (map04370)
Focal adhesion (map04510)
Toll-like receptor signaling pathway (map04620)
JAK-STAT signaling pathway (map04630)
B cell receptor signaling pathway (map04662)
Insulin signaling pathway (map04910)

## Cross-references
GO: 0043491

## References
Engelman JA et al. The evolution of phosphatidylinositol 3-kinases as regulators of growth and metabolism. Nat Rev Genet 7:606-19 (2006) doi:10.1038/nrg1879
Song G et al. The activation of Akt/PKB signaling pathway and cell survival. J Cell Mol Med 9:59-71 (2005) doi:10.1111/j.1582-4934.2005.tb00337.x
Hers I et al. Akt signalling in health and disease. Cell Signal 23:1515-27 (2011) doi:10.1016/j.cellsig.2011.05.004
Duronio V. The life of a cell: apoptosis regulation by the PI3K/PKB pathway. Biochem J 415:333-44 (2008) doi:10.1042/BJ20081056
Kim D and Chung J. Akt: versatile mediator of cell survival and beyond. J Biochem Mol Biol 35:106-15 (2002) doi:10.5483/bmbrep.2002.35.1.106
Koyasu S. The role of PI3K in immune cells. Nat Immunol 4:313-9 (2003) doi:10.1038/ni0403-313
Okkenhaug K and Vanhaesebroeck B. PI3K in lymphocyte development, differentiation and activation. Nat Rev Immunol 3:317-30 (2003) doi:10.1038/nri1056
Richardson CJ et al. PI3-kinase and TOR: PIKTORing cell growth. Semin Cell Dev Biol 15:147-59 (2004) doi:10.1016/j.semcdb.2003.12.023
Zhang X et al. Akt, FoxO and regulation of apoptosis. Biochim Biophys Acta 1813:1978-86 (2011) doi:10.1016/j.bbamcr.2011.03.010
Georgescu MM. PTEN Tumor Suppressor Network in PI3K-Akt Pathway Control. Genes Cancer 1:1170-7 (2010) doi:10.1177/1947601911407325
West KA et al. Activation of the PI3K/Akt pathway and chemotherapeutic resistance. Drug Resist Updat 5:234-48 (2002) doi:10.1016/S1368-7646(02)00120-6
Wymann MP and Pirola L. Structure and function of phosphoinositide 3-kinases. Biochim Biophys Acta 1436:127-50 (1998) PMID:9838078
Moelling K et al. Regulation of Raf-Akt Cross-talk. J Biol Chem 277:31099-106 (2002) doi:10.1074/jbc.M111974200
Kikani CK et al. "New"-clear functions of PDK1: beyond a master kinase in the cytosol? J Cell Biochem 96:1157-62 (2005) doi:10.1002/jcb.20651
Blume-Jensen P and Hunter T. Oncogenic kinase signalling. Nature 411:355-65 (2001) doi:10.1038/35077225
Osaki M et al. PI3K-Akt pathway: its functions and alterations in human cancer. Apoptosis 9:667-76 (2004) doi:10.1023/B:APPT.0000045801.15585.dd
Noguchi M et al. Proto-oncogene TCL1: more than just a coactivator for Akt. FASEB J 21:2273-84 (2007) doi:10.1096/fj.06-7684com
Lemmon MA and Schlessinger J. Cell signaling by receptor tyrosine kinases. Cell 141:1117-34 (2010) doi:10.1016/j.cell.2010.06.011
Skaper SD. The neurotrophin family of neurotrophic factors: an overview. Methods Mol Biol 846:1-12 (2012) doi:10.1007/978-1-61779-536-7_1
PubMed ids linked to this entry: 11357143, 12048182, 12531180, 12660731, 12669022, 15209374, 15505410, 15784165, 16187290, 16248975, 16847462, 17360849, 18842113, 20602996, 21440011, 21620960, 21779440, 22367796, 9838078
